MNXR187323: reaction in the MetaNetX namespace

Reaction: a tRNA precursor with a 5' extension and a long 3' trailer = H2O
Not balanced or not checked.
Compounds:
- a tRNA precursor with a 5' extension and a long 3' trailer (MNXM8463; metacycM:CPD0-2351)
- H2O (WATER; mnx:WATER), H2O, charge 0, SMILES [H]O[H]

The same reaction in each source database:
- ModelSEED rxn47200: H2O = CPD0-2351
